TMEM104
Organism: Homo sapiens
Identifier: Q8NE00
Protein name: Putative sodium-coupled neutral amino acid transporter 12

Regulation collected from pathway and interaction resources:
E2F4 (Transcription factor E2F4) regulates transcription of TMEM104 [HTRIdb; PMID 17531812]

Intercellular roles and location: cell surface, intracellular, transmembrane, transporter